Galantamine
Homo sapiens, Comparative Toxicogenomics Database, MeSH D005702

Galantamine results in decreased activity of protein:
- ACHE (PMID 14535624)
- BCHE (PMID 31125207)
- CES2 (PMID 23123248)

Interactions in context:
- Galantamine binds to and results in decreased activity of ACHE protein (PMID 27238725)
- Galantamine inhibits the reaction [asoxime chloride inhibits the reaction [Sarin results in decreased activity of ACHE protein]] (PMID 25522658)
- Galantamine inhibits the reaction [Obidoxime Chloride metabolite results in decreased activity of ACHE protein] (PMID 25522658)
- Galantamine promotes the reaction [Obidoxime Chloride inhibits the reaction [Sarin results in decreased activity of ACHE protein]] (PMID 25522658)
- Galantamine binds to [CHRNA4 protein binds to CHRNB2 protein] (PMID 15733544)
- Galantamine inhibits the reaction [Acetylcholine affects the activity of [CHRNA4 protein binds to CHRNB2 protein]] (PMID 15733544)
